N-(4-aminophenyl)-4-chlorobenzamide Pathway Map (EAWAG-BBD)

This pathway was contributed by Debora Käser, Eawag.

N-(4-aminophenyl)-4-chlorobenzamide is a secondary amide which has a weak inhibitory avctivity towards cyclooxygenase-1 (COX-1). (Kakuta et al., 2008). It is used to synthesise nyphthyridinone derivatives, which inhibit aurora kinase enzymes. (Xiao et al., 2011)

In laboratory batch experiments with activated sludge from a membrane bioreactor, the main transformation product observed was the product of enzymatic hydrolysis of the amide functional group ( Helbling et al., 2010).

The following is a text-format N-(4-aminophenyl)-4-chlorobenzamide map. Mixed bacterial cultures from activated sludge treatment can initiate the pathway. Follow the links for more information on compounds or reactions. This map is also available in graphic (3k) format.
            N-(4-aminophenyl)-4-chlorobenzamide
Aerobic mixed culture
from activated sludge treatment
|
| N-(4-aminophenyl)-4-chlorobenzamide
| hydrolase
|
v
4-Chlorobenzoate